acetyl-CoA: isoniazid N-acetyltransferase
KEGG reaction R08248

[Equation]
Acetyl-CoA + Isoniazid <=> CoA + N-Acetylisoniazid

[Compounds]
* CoA (C00010, C21H36N7O16P3S)
* Acetyl-CoA (C00024, C23H38N7O17P3S)
* Isoniazid (C07054, C6H7N3O)
* N-Acetylisoniazid (C07585, C8H9N3O2)

[Substrate-product pairs]
* CoA / Acetyl-CoA (RC00004)
* Isoniazid / N-Acetylisoniazid (RC00962)

[Pathways]
* Drug metabolism - other enzymes (map00983)

[Enzymes]
* arylamine N-acetyltransferase (EC 2.3.1.5)

[Orthologs]
* arylamine N-acetyltransferase (nat, K00622): human NAT2, NAT1
